Organism: Homo sapiens
Source: DIANA-TarBase

Experimentally supported targets (53):
LMCD1, SGMS1, CCDC14, NDUFAF4, GAREM1, PAM, SEH1L, WAPL, RAB14, TOB1, PSMA4, BBIP1, USP12, SQLE, IMMP2L, MAP3K21, MYEF2, HECA, MIER3, SGCB, ALDH1A3, LBR, TRAPPC10, RCBTB1, SMCHD1,
TUBB6, B4GALT6, RSRP1, DHCR7, CLDND1, ZNF704, ARRDC3, PDZD8, VIM, PAWR, PPP1CB, ARHGEF12, SH3GLB1, OTOGL, AIDA, FBXO28, MYO6, TOR1AIP2, YME1L1, ERO1B, SKI, NUDT16, PPM1L, PAK3, TACC1,
SMARCD3, LY75, PTTG1IP

microRNA: hsa-miR-548n
